phenethylamine
Mus musculus, Comparative Toxicogenomics Database, MeSH C029261

Phenethylamine results in increased activity of protein:
- Taar1 (PMID 19725810)

Interactions in context:
- [phenethylamine results in increased activity of TAAR1 protein] which results in increased abundance of Cyclic AMP (PMID 19725810)
